S-(Indolylmethylthiohydroximoyl)-L-cysteine (cpd16334) in ModelSEED biochemistry

formula C13H15N3O3S, charge 0, mass 293.0; SMILES [NH3+][C@@H](CS/C(Cc1c[nH]c2ccccc12)=N\O)C(=O)[O-]; InChIKey GREVXYZKHGJYAU-HPCMQXCGSA-N

Synonyms: (Z)-1-(L-cystein-S-yl)-N-hydroxy-2-(1H-indol-3-yl)ethan-1-imine; (E)-1-(L-cystein-S-yl)-N-hydroxy-2-(1H-indol-3-yl)ethan-1-imine

KEGG C16518; MetaCyc CPD-7547

Formed in:
- Indole-3-acetaldoxime <=> S-(Indolylmethylthiohydroximoyl)-L-cysteine (rxn11705)
- NADPH + O2 + H+ + L-Cysteine + Indole-3-acetaldoxime <=> 2 H2O + NADP + S-(Indolylmethylthiohydroximoyl)-L-cysteine (rxn12018, EC 1.14.-.-)
- NADPH + O2 + H+ + L-Cysteine + 3-Indoleacetaldoxime => 2 H2O + NADP + S-(Indolylmethylthiohydroximoyl)-L-cysteine (rxn14354)
- L-Cysteine + IAOx N-oxide => H2O + S-(Indolylmethylthiohydroximoyl)-L-cysteine (rxn15764)
- 2 NADPH + O2 + L-Cysteine + 3-Indoleacetaldoxime => 2 H2O + 2 NADP + S-(Indolylmethylthiohydroximoyl)-L-cysteine (rxn23704)
- H2O + indole-3-acetohydroximoyl-cysteinylglycine <=> Glycine + S-(Indolylmethylthiohydroximoyl)-L-cysteine (rxn41115)
Consumed in:
- S-(Indolylmethylthiohydroximoyl)-L-cysteine => Indolylmethyl-desulfoglucosinolate (rxn11706, EC 4.4.1.-)
- H2O + S-(Indolylmethylthiohydroximoyl)-L-cysteine => NH3 + Pyruvate + H+ + Indolylmethylthiohydroximate (rxn12019, EC 4.4.1.-)